L-tryptophanamide amidohydrolase
KEGG reaction R00682

## Equation
L-Tryptophanamide + H2O <=> L-Tryptophan + Ammonia

## Compounds
  H2O (C00001, H2O)
  Ammonia (C00014, NH3)
  L-Tryptophan (C00078, C11H12N2O2)
  L-Tryptophanamide (C00977, C11H13N3O)

## Substrate-product pairs
  L-Tryptophan / L-Tryptophanamide (RC00358)

## Enzymes
  tryptophanamidase (EC 3.5.1.57)

## Cross-references
  RHEA: 11015
